Relations of Homo sapiens docosanoyl-CoA(4-) in HumanCyc, through Pathway Commons
These relations were computed from reaction records, so a cited paper may support only one of the underlying steps.

docosanoyl-CoA(4-) is used to produce N-docosanoylsphinganine.
docosanoyl-CoA(4-) reacts with sphinganine(1+).